# E2F6 (E2F transcription factor 6)

Organism: Homo sapiens
Source: OmniPath curated transcription factor targets

Targets, with the resources that list them (719):
- AATF: ENCODE-proximal
- ABCA3: ENCODE-proximal
- ABCB4: ENCODE-distal
- ACAD9: ENCODE-proximal
- ACSM3: ENCODE-distal
- ACTN2: ENCODE-proximal
- ADH6: ENCODE-distal
- ADIRF: ENCODE-distal
- AFAP1L2: ENCODE-distal
- AFP: ENCODE-distal
- AFTPH: ENCODE-distal
- AGFG2: ENCODE-distal
- AGGF1: ENCODE-proximal
- AGPS: ENCODE-proximal
- AGT: ENCODE-distal
- AIG1: ENCODE-distal
- AIMP2: ENCODE-proximal
- AIP: ENCODE-proximal
- AK2: ENCODE-proximal
- AKR1C1: ENCODE-distal
- AKR1C3: ENCODE-distal
- AKR7A2: ENCODE-proximal
- ALB: ENCODE-distal
- ALDOA: ENCODE-proximal
- ALDOC: ENCODE-distal
- ALG8: ENCODE-proximal
- ALKBH2: ENCODE-proximal
- AMN: ENCODE-distal
- AMZ1: ENCODE-distal
- ANG: ENCODE-distal
- ANKRD30BL: ENCODE-proximal
- ANP32B: ENCODE-proximal
- AOC3: ENCODE-distal
- AP1G2: ENCODE-distal
- AP1S1: ENCODE-proximal
- AP4M1: ENCODE-proximal
- APAF1: CollecTRI, DoRothEA, ExTRI, NTNU.Curated, TFactS, TRRUST; PMID 17600109
- APOC1 (apolipoprotein C1): ENCODE-distal
- APOC2: ENCODE-distal
- APOE: ENCODE-distal
- APOH: ENCODE-distal
- ARFGAP3: ENCODE-proximal
- ARHGDIA: ENCODE-proximal
- ARHGEF10L (Rho guanine nucleotide exchange factor 10 like): ENCODE-distal
- ARHGEF25 (Rho guanine nucleotide exchange factor 25): ENCODE-distal
- ARMC6: ENCODE-distal
- ARPC1A: ENCODE-distal
- ARPP19: ENCODE-proximal
- ASF1B: ENCODE-proximal
- ASGR1: ENCODE-distal
- ASGR2: ENCODE-distal
- ASPSCR1: ENCODE-distal
- ATL3: ENCODE-proximal
- ATP8B1: ENCODE-distal
- AVEN: ENCODE-proximal
- B3GALT6 (beta-1,3-galactosyltransferase 6): ENCODE-proximal
- BCL7C: ENCODE-proximal
- BCR: DoRothEA, ENCODE-proximal, ReMap
- BMP7: ENCODE-distal
- BRCA1: CollecTRI, DoRothEA, DoRothEA-A, ENCODE-distal, ExTRI, HTRI, HTRIdb, JASPAR, NTNU.Curated, TFactS, TRRUST; PMID 12909625, 17096023, 19466541
- BRD7: CollecTRI, DoRothEA, ExTRI, GEREDB, NTNU.Curated, TRRUST; PMID 16792505
- BRME1 (break repair meiotic recombinase recruitment factor 1): ENCODE-proximal
- BST2: ENCODE-distal
- C16orf54: ENCODE-distal
- C1orf116: ENCODE-distal
- C1R: ENCODE-distal
- C3: ENCODE-distal
- CA5A (carbonic anhydrase 5A): ENCODE-distal
- CACNA2D4: ENCODE-distal
- CALML3: ENCODE-distal
- CALML5: ENCODE-distal
- CALU: ENCODE-proximal
- CAMTA2: CollecTRI, DoRothEA, HTRI, HTRIdb; PMID 12909625
- CAPS: ENCODE-distal
- CASP14: ENCODE-distal
- CASP2: ENCODE-proximal
- CC2D1A: ENCODE-proximal
- CCDC116: ENCODE-proximal
- CCDC122: ENCODE-proximal
- CCDC126 (coiled-coil domain containing 126): ENCODE-proximal
- CCDC183: ENCODE-distal
- CCDC66 (coiled-coil domain containing 66): ENCODE-proximal
- CCL14: ENCODE-distal
- CCNK: ENCODE-distal
- CD19: ENCODE-distal
- CD248: ENCODE-distal
- CD37: ENCODE-distal
- CD7: ENCODE-distal
- CD70: ENCODE-distal
- CD79A: ENCODE-distal
- CD79B: ENCODE-distal
- CDC16: ENCODE-proximal
- CDC45: ENCODE-proximal
- CDCA7: ENCODE-proximal
- CDIP1: ENCODE-proximal
- CDK5RAP3: ENCODE-proximal
- CDS2: ENCODE-distal
- CEACAM1: ENCODE-distal
- CEACAM21: ENCODE-distal
- CEACAM5: ENCODE-distal
- CEACAM6 (CEA cell adhesion molecule 6): ENCODE-distal
- CELF2: ENCODE-distal
- CEMIP: ENCODE-distal
- CENPS: ENCODE-proximal
- CEP295: ENCODE-proximal
- CES1: ENCODE-distal
- CHEK2: CollecTRI, DoRothEA, HTRI, HTRIdb; PMID 12909625
- CIDEB: ENCODE-distal
- CISD1: ENCODE-proximal
- CISD2: ENCODE-proximal
- CKLF: ENCODE-proximal
- CLCN7: ENCODE-proximal
- CLDN5: ENCODE-distal
- CLIP2: ENCODE-proximal
- CLIP3 (CAP-Gly domain containing linker protein 3): ENCODE-distal
- CLTC: ENCODE-distal
- CNFN: ENCODE-distal
- CNOT9: ENCODE-proximal
- CNTLN (centlein): ENCODE-proximal
- COL4A2: DoRothEA, ENCODE-distal, ReMap
- COL6A1: ENCODE-distal
- COL9A3: ENCODE-distal
- COPS6: ENCODE-proximal
- COQ8A: ENCODE-proximal
- CORO1A: ENCODE-distal
- CORO1C: ENCODE-distal
- CPN2: ENCODE-distal
- CRLF1: ENCODE-distal
- CSAG1: ENCODE-distal
- CSF2 (colony stimulating factor 2): ENCODE-distal
- CSTF2T: ENCODE-proximal
- CSTF3: ENCODE-proximal
- CTAG2 (cancer/testis antigen 2): ENCODE-distal
- CTCFL: ENCODE-distal, ENCODE-proximal
- CTNNA1: ENCODE-distal
- CTSD: ENCODE-distal
- CTU2: ENCODE-distal
- CXCL16: ENCODE-distal
- CYB561: ENCODE-distal
- CYB561A3: ENCODE-distal
- CYC1: CollecTRI, DoRothEA, TRRUST; PMID 10998368
- DARS1: ENCODE-distal
- DBP (D-box binding PAR bZIP transcription factor): ENCODE-proximal
- DCAF11: ENCODE-distal
- DCAF16: ENCODE-proximal
- DCN: ENCODE-distal
- DCPH1: ENCODE-proximal
- DCTN4: CollecTRI, DoRothEA, HTRI, HTRIdb; PMID 12909625
- DDX11: CollecTRI, DoRothEA, HTRI, HTRIdb; PMID 12909625
- DDX31: ENCODE-proximal
- DEGS2: ENCODE-distal
- DENND1C: ENCODE-distal
- DERL3: ENCODE-proximal
- DGCR8: ENCODE-proximal
- DHDDS (dehydrodolichyl diphosphate synthase subunit): ENCODE-proximal
- DHPS: CollecTRI, DoRothEA, HTRI, HTRIdb; PMID 12909625
- DHRS2: ENCODE-distal
- DHX40: ENCODE-proximal
- DKK3: ENCODE-distal
- DLGAP4: ENCODE-proximal
- DLK1: ENCODE-distal
- DMKN (dermokine): ENCODE-distal
- DNA2 (DNA replication helicase/nuclease 2): ENCODE-proximal
- DNAAF5: ENCODE-proximal
- DNAJB9 (DnaJ heat shock protein family (Hsp40) member B9): ENCODE-proximal
- DNAJC11: ENCODE-proximal
- DNLZ: ENCODE-proximal
- DPEP1: ENCODE-distal
- DRC4: ENCODE-proximal
- DSCR4: ENCODE-distal
- DSCR8: ENCODE-distal
- DUSP9: ENCODE-distal
- DXO: ENCODE-proximal
- DYNC1H1: ENCODE-distal
- DYRK3: ENCODE-proximal
- E2F1: CollecTRI, DoRothEA, ExTRI, NTNU.Curated, TFactS, TRRUST; PMID 18562691
- E2F6: ENCODE-proximal
- EBI3: ENCODE-distal
- EBNA1BP2: ENCODE-proximal
- ECD: ENCODE-distal
- ECE1: ENCODE-distal
- EFCAB13: ENCODE-proximal
- EFNA5: CollecTRI, DoRothEA, HTRI, HTRIdb; PMID 12909625
- EGLN3: ENCODE-distal
- EIF2B3: ENCODE-proximal
- ELOVL2: ENCODE-distal
- ENO1: ENCODE-proximal
- ENOPH1: ENCODE-proximal
- EPB41L5: ENCODE-proximal
- EPCIP-AS1: ENCODE-proximal
- EPM2AIP1: ENCODE-proximal
- EPO: ENCODE-distal
- EPS8L2: ENCODE-distal
- ERBB3 (erb-b2 receptor tyrosine kinase 3): ENCODE-distal
- ERP29: ENCODE-proximal
- ERRFI1: ENCODE-proximal
- ETFB: ENCODE-distal
- ETV4: ENCODE-distal
- EVL: DoRothEA, ENCODE-distal, ReMap
- EXD1: ENCODE-proximal
- EZH1: ENCODE-proximal
- EZH2: ENCODE-proximal
- FABP3: ENCODE-distal
- FAHD2B: ENCODE-distal
- FAM111A: ENCODE-proximal
- FAM24B: ENCODE-proximal
- FANCA: ENCODE-distal, ENCODE-proximal
- FANCD2: ENCODE-proximal
- FAXDC2: ENCODE-distal
- FCER2 (Fc epsilon receptor II): ENCODE-distal
- FGF21: ENCODE-distal
- FGFR3: ENCODE-distal
- FGL1: ENCODE-distal
- FMNL3: ENCODE-proximal
- FNTB: CollecTRI, DoRothEA, HTRI, HTRIdb; PMID 12909625
- FOXF1: ENCODE-distal
- FOXK1: DoRothEA, ENCODE-proximal, ReMap
- FOXN2: ENCODE-proximal
- FOXRED2 (FAD dependent oxidoreductase domain containing 2): ENCODE-proximal
- FRG1: ENCODE-proximal
- FRMD6: ENCODE-distal
- FTCD: ENCODE-distal
- FUT3: ENCODE-distal
- FUT5: ENCODE-distal
- FUT6: ENCODE-distal
- FXYD1: ENCODE-distal
- FXYD3: ENCODE-distal
- G6PC1: ENCODE-distal
- GBA1: ENCODE-proximal
- GCC1: ENCODE-proximal
- GCHFR: ENCODE-proximal
- GET4: ENCODE-proximal
- GGA2: ENCODE-proximal
- GGTLC2: ENCODE-distal
- GLO1 (glyoxalase I): ENCODE-proximal
- GLTPD2: ENCODE-distal
- GNA15: ENCODE-distal
- GNB1L: ENCODE-proximal
- GNB4: ENCODE-proximal
- GNG11 (G protein subunit gamma 11): ENCODE-distal
- GNGT2: ENCODE-distal
- GOLIM4: ENCODE-proximal
- GP1BB: DoRothEA, ENCODE-proximal, ReMap
- GPR132: ENCODE-distal
- GPR18: ENCODE-distal
- GPR183: ENCODE-distal
- GPR55: ENCODE-distal
- GPRC5C: ENCODE-distal
- GPX2: ENCODE-distal
- GRHL3 (grainyhead like transcription factor 3): ENCODE-distal
- GRIK1 (glutamate ionotropic receptor kainate type subunit 1): CollecTRI, DoRothEA, HTRI, HTRIdb; PMID 12909625
- GSC: ENCODE-distal
- GSDMB: ENCODE-distal
- GTF3C4: ENCODE-proximal
- GTPBP2: ENCODE-distal
- GUSB: ENCODE-proximal
- HAMP: ENCODE-distal
- HCAR2: ENCODE-distal
- HCFC1: ENCODE-distal
- HCST: ENCODE-distal
- HDAC1: ENCODE-distal
- HDAC2: ENCODE-proximal
- HDHD5: ENCODE-proximal
- HEMK2: ENCODE-proximal
- HENMT1: ENCODE-proximal
- HEPACAM: ENCODE-distal
- HES4: ENCODE-proximal
- HLCS: ENCODE-proximal
- HLF: ENCODE-distal
- HLTF: ENCODE-proximal
- HMGN2: ENCODE-distal
- HMSD: ENCODE-distal
- HNF1A: ENCODE-distal
- HNRNPDL: ENCODE-proximal
- HNRNPF: DoRothEA, ENCODE-proximal, ReMap
- HNRNPUL2: ENCODE-proximal
- HP: ENCODE-distal
- HPN: ENCODE-distal
- HRC: ENCODE-distal
- HSD11B1: ENCODE-distal
- HSF2BP: ENCODE-proximal
- HSH2D: ENCODE-distal
- HSPA9: ENCODE-proximal
- HSPB6: ENCODE-distal
- HSPBAP1: ENCODE-proximal
- HVCN1 (hydrogen voltage gated channel 1): ENCODE-distal
- HYAL1: ENCODE-distal
- HYCC1 (hyccin PI4KA lipid kinase complex subunit 1): ENCODE-distal
- IARS1: ENCODE-distal
- ICAM3: ENCODE-distal
- ICAM4: ENCODE-distal
- ICAM5: DoRothEA, ENCODE-distal, HOCOMOCO, ReMap
- IGFBP1: ENCODE-distal
- IGFBPL1: ENCODE-distal
- IGFL1: ENCODE-distal
- IGFL3: ENCODE-distal
- IGSF1 (immunoglobulin superfamily member 1): ENCODE-distal
- IL12RB1: ENCODE-distal
- IL13: CollecTRI, CytReg, DoRothEA, TRRUST; PMID 22981205
- IL13RA2: ENCODE-distal
- IL1RN (interleukin 1 receptor antagonist): ENCODE-distal
- IL4I1: ENCODE-distal, ENCODE-proximal
- ILF3: ENCODE-proximal
- INKA2: DoRothEA, ENCODE-proximal, ReMap
- INSIG1: ENCODE-proximal
- IQCE: ENCODE-distal
- IRF2: ENCODE-distal
- IRF8: ENCODE-distal
- ISM2: ENCODE-distal
- ITGA5: ENCODE-distal
- ITGAL: ENCODE-distal
- ITGAX: ENCODE-distal
- ITGB1BP1 (integrin subunit beta 1 binding protein 1): ENCODE-distal
- ITGB4: ENCODE-distal
- ITIH2: ENCODE-distal
- ITPR1: ENCODE-distal
- JMJD8 (jumonji domain containing 8): ENCODE-proximal
- KAT5: ENCODE-proximal
- KCNH4: ENCODE-proximal
- KDM3A: CollecTRI, DoRothEA, HTRI, HTRIdb; PMID 12909625
- KEAP1 (kelch like ECH associated protein 1): ENCODE-proximal
- KIAA0930: ENCODE-distal
- KIF2A: ENCODE-proximal
- KLF1: ENCODE-distal
- KLF11: ENCODE-proximal
- KLHL22 (kelch like family member 22): ENCODE-proximal
- KLK10: ENCODE-distal
- KLK11: ENCODE-distal
- KLK5: ENCODE-distal
- KLK6: ENCODE-distal
- KLK7: ENCODE-distal
- KLK8 (kallikrein related peptidase 8): ENCODE-distal
- KLK9 (kallikrein related peptidase 9): ENCODE-distal
- KPNB1: ENCODE-distal
- KRT1: ENCODE-distal
- KRT5: ENCODE-distal
- KRT6A: ENCODE-distal
- KRT6C: ENCODE-distal
- KRT75: ENCODE-distal
- KRTDAP (keratinocyte differentiation associated protein): ENCODE-distal
- LACC1 (laccase domain multifunctional purine nucleosidase 1): ENCODE-proximal
- LACTB2: ENCODE-proximal
- LAGE3: ENCODE-proximal
- LAMA3: ENCODE-distal
- LAMA4: ENCODE-distal
- LAT: ENCODE-distal
- LBH: ENCODE-distal
- LCLAT1: ENCODE-proximal
- LCN15: ENCODE-distal
- LEMD3: ENCODE-proximal
- LGALS7B: ENCODE-distal
- LGR5 (leucine rich repeat containing G protein-coupled receptor 5): ENCODE-distal
- LIMS2 (LIM zinc finger domain containing 2): ENCODE-distal
- LIPC: ENCODE-distal
- LNPK: ENCODE-distal
- LRG1: ENCODE-distal
- LRPPRC: ENCODE-distal
- LRRC32: ENCODE-distal
- LSR: ENCODE-distal
- LY86: ENCODE-distal
- LYL1: DoRothEA, ENCODE-distal, ReMap
- LYZ (lysozyme): ENCODE-distal
- LZTR1 (leucine zipper like post translational regulator 1): ENCODE-proximal
- MAD1L1: DoRothEA, ENCODE-distal, ReMap
- MAGEA12: ENCODE-distal
- MAGEA2B: ENCODE-distal
- MAGEA3: ENCODE-distal
- MAGEA9B: ENCODE-distal
- MAMSTR: ENCODE-distal
- MAP3K5: ENCODE-distal
- MAPK1: DoRothEA, ENCODE-proximal, ReMap
- MBNL3 (muscleblind like splicing regulator 3): ENCODE-distal
- MCM3: CollecTRI, DoRothEA, HTRI, HTRIdb; PMID 12909625
- MCM4: ENCODE-proximal
- MEF2A: ENCODE-proximal
- MEPCE: DoRothEA, ENCODE-proximal, ReMap
- METTL2B (methyltransferase 2B, tRNA N3-cytidine): ARACNe-GTEx, CollecTRI, DoRothEA, ENCODE-proximal, HTRI, HTRIdb; PMID 12909625
- MEX3D (mex-3 RNA binding family member D): ENCODE-proximal
- MFAP1: ENCODE-proximal
- MGA: ENCODE-proximal
- MLF1: ENCODE-proximal
- MLH1: ENCODE-distal, ENCODE-proximal
- MLLT1: ENCODE-proximal
- MLPH: ENCODE-distal
- MMRN2: ENCODE-distal
- MOGAT2: ENCODE-distal
- MOGAT3: ENCODE-distal
- MRGPRF: ENCODE-distal
- MRPL40: ENCODE-proximal
- MS4A1: ENCODE-distal
- MSH2: ENCODE-proximal
- MSH5: ENCODE-proximal
- MST1: ENCODE-distal
- MTF2: ENCODE-distal
- MTTP: ENCODE-distal
- MYEOV: DoRothEA, ENCODE-distal, ReMap
- MYH14: ENCODE-distal
- MYL11 (myosin light chain 11): ENCODE-distal
- MYL2: ENCODE-distal
- MYO16: ENCODE-distal
- MYO7A: ENCODE-distal
- N4BP2: ENCODE-proximal
- NADK: ENCODE-proximal
- NADK2 (NAD kinase 2, mitochondrial): ENCODE-proximal
- NAGK: ENCODE-proximal
- NAPSA: ENCODE-distal
- NBPF1: ENCODE-proximal
- NCAPG: ENCODE-proximal
- NCK1: ENCODE-proximal
- NDC1: ENCODE-distal
- NEK11: CollecTRI, DoRothEA, HTRI, HTRIdb; PMID 12909625
- NEK3: ENCODE-distal
- NEK6: ENCODE-distal
- NETO2: ENCODE-proximal
- NIBAN3: ENCODE-distal
- NKD1: ENCODE-distal
- NKG7: ENCODE-distal
- NOP53: ENCODE-distal
- NOTUM: ENCODE-distal
- NPIPA1: ENCODE-distal
- NR0B2: ENCODE-distal
- NR5A1: ENCODE-distal
- NSD2: ENCODE-distal
- NSUN5: ENCODE-proximal
- NUCLEOLIN: ENCODE-distal
- NUDT1: ENCODE-distal
- NUDT3: ENCODE-distal
- NUP210: ENCODE-proximal
- NUP214: DoRothEA, ENCODE-proximal, ReMap
- NUP62: ENCODE-proximal
- NXNL2: ENCODE-distal
- ODC1: ENCODE-proximal
- OPTN: ENCODE-distal
- OTULIN: ENCODE-proximal
- P2RY11: ENCODE-distal
- P2RY8: ENCODE-distal
- PAAT: ENCODE-proximal
- PAXBP1: ENCODE-proximal
- PBX3: ENCODE-proximal
- PCLAF: DoRothEA, TRRUST; PMID 23593430
- PDE3B: ENCODE-proximal
- PDGFRB: ENCODE-distal
- PDIA4: ENCODE-proximal
- PDIK1L: ENCODE-distal
- PEDS1: ENCODE-proximal
- PER3: ENCODE-proximal
- PERP: ENCODE-distal
- PGM2: ENCODE-distal
- PHF19 (PHD finger protein 19): DoRothEA, ENCODE-proximal, ReMap
- PHF20: ENCODE-proximal
- PI4KA: ENCODE-proximal
- PIGZ: ENCODE-distal
- PIK3R3: ENCODE-proximal
- PIM1: ENCODE-distal
- PKP3: ENCODE-distal
- PLCD1 (phospholipase C delta 1): ENCODE-distal
- PLCG2: ENCODE-distal
- PLEKHS1: ENCODE-distal
- PLLP: ENCODE-proximal
- PMEPA1: ENCODE-distal
- PMS2: ENCODE-proximal
- PMVK: ENCODE-proximal
- PNPO: ENCODE-proximal
- PODXL2: ENCODE-proximal
- POGLUT3 (protein O-glucosyltransferase 3): ENCODE-proximal
- POLE4: ENCODE-proximal
- POLR2J3: ENCODE-distal
- POU2F2: ENCODE-distal
- PPFIBP2 (PPFIB scaffold protein 2): ENCODE-distal
- PPIA: ENCODE-proximal
- PPP1R13B: ENCODE-distal
- PPP2R5C: DoRothEA, ENCODE-distal, ReMap
- PPP3CC: ENCODE-proximal
- PRKAG2: DoRothEA, ENCODE-proximal, ReMap
- PRKAR1A: CollecTRI, DoRothEA, HTRI, HTRIdb; PMID 12909625
- PRKCB: ENCODE-distal
- PRMT1 (protein arginine methyltransferase 1): ENCODE-distal
- PROC: ENCODE-distal
- PRODH2: ENCODE-distal
- PROM2: ENCODE-distal
- PRR15L: ENCODE-distal
- PRSS21: ENCODE-distal
- PSMA1: ENCODE-proximal
- PSMD7: ENCODE-proximal
- PSTPIP1: ENCODE-distal
- PTGIR: ENCODE-distal
- PTGS1: CollecTRI, DoRothEA, ENCODE-distal, TFactS; PMID 10998368
- PTP4A2: ARACNe-GTEx, DoRothEA, ENCODE-proximal, ReMap
- QKI: ENCODE-distal
- QSOX1: ENCODE-distal
- RAB34: ENCODE-distal
- RAB3GAP2 (RAB3 GTPase activating non-catalytic protein subunit 2): ENCODE-proximal
- RAB4A: ENCODE-proximal
- RAB8A: ENCODE-proximal
- RABL6: ENCODE-distal
- RAD51AP1: CollecTRI, DoRothEA, HTRI, HTRIdb; PMID 12909625
- RAD51C: ENCODE-proximal
- RAD9A: DoRothEA, ENCODE-proximal, ReMap
- RAD9B: ENCODE-proximal
- RAET1E: ENCODE-distal
- RAMAC: ENCODE-proximal
- RAN: ENCODE-proximal
- RANBP1: ENCODE-proximal
- RANBP3: ENCODE-proximal
- RASAL3: ENCODE-distal
- RBBP4: ARACNe-GTEx, CollecTRI, DoRothEA, DoRothEA-A, ENCODE-proximal, ExTRI, GEREDB, HTRI, HTRIdb, NTNU.Curated, TFactS; PMID 12909625
- RBM18: ENCODE-proximal
- RBP4: ENCODE-distal
- RCL1: ENCODE-distal
- RECQL: CollecTRI, DoRothEA, HTRI, HTRIdb; PMID 12909625
- RECQL5: ENCODE-distal
- REPIN1: ENCODE-proximal
- RFC1: ENCODE-proximal
- RHBDL1: ENCODE-distal
- RHBG: ENCODE-distal
- RHCG: ENCODE-distal
- RHD: ENCODE-distal
- RHEB: ENCODE-proximal
- RHOXF2: ENCODE-distal
- RHOXF2B: ENCODE-distal
- RIPOR3: ENCODE-distal
- RMI2: ENCODE-distal
- RMND1: ENCODE-proximal
- RNASE4 (ribonuclease A family member 4): ENCODE-distal
- RNASE7 (ribonuclease A family member 7): ENCODE-distal
- RNASEH2A: ENCODE-distal
- RNASET2: ENCODE-distal
- RNF130: ENCODE-proximal
- RNF157 (ring finger protein 157): ENCODE-proximal
- RNF32: ENCODE-proximal
- RNF32-DT: ENCODE-proximal
- RPA2: ENCODE-proximal
- RPL31: ENCODE-proximal
- RPL32: ENCODE-distal
- RPRD1B: ENCODE-proximal
- RPS13: ENCODE-proximal
- RRP1B: ENCODE-proximal
- RSPH1 (radial spoke head component 1): ENCODE-distal
- RTEL1: ENCODE-distal
- RTL10: ENCODE-distal, ENCODE-proximal
- RTN3: ENCODE-proximal
- RUNX3: ENCODE-distal
- RYR2: CollecTRI, DoRothEA, HTRI, HTRIdb; PMID 12909625
- SAMSN1: ENCODE-distal
- SAT1: ENCODE-distal
- SBK1: ENCODE-distal
- SBNO1: ENCODE-distal
- SBSN: ENCODE-distal
- SCAF4: ENCODE-proximal
- SDF2L1 (stromal cell derived factor 2 like 1): ENCODE-proximal
- SDF4: ENCODE-proximal
- SDR42E1: ENCODE-distal
- SEH1L: ENCODE-proximal
- SEPHS2: ENCODE-distal
- SERPINA1: ENCODE-distal
- SERPINB10: ENCODE-distal
- SERPINB13: ENCODE-distal
- SERPINB2 (serpin family B member 2): ENCODE-distal
- SERPINB3: ENCODE-distal
- SERPINB5: ENCODE-distal
- SERPINB7 (serpin family B member 7): ENCODE-distal
- SERPIND1: ENCODE-distal
- SERPINF1: ENCODE-distal
- SERPINF2: ENCODE-distal
- SF3A2: ENCODE-proximal
- SFT2D2 (SFT2 domain containing 2): ENCODE-proximal
- SGK1: ENCODE-distal
- SGTA: ENCODE-proximal
- SHD: ENCODE-distal
- SKAP1: ENCODE-distal
- SLBP: ENCODE-proximal
- SLC13A5: ENCODE-distal
- SLC16A1: ENCODE-proximal
- SLC16A14: ENCODE-distal
- SLC17A9: ENCODE-distal
- SLC2A5: ENCODE-distal
- SLC35D4: ENCODE-distal
- SLC37A4: ENCODE-proximal
- SLC39A5: ENCODE-distal
- SLC40A1: ENCODE-distal
- SLC4A1: ENCODE-distal
- SLC66A1: ENCODE-proximal
- SLC7A5: ENCODE-proximal
- SLC7A5P2: ENCODE-proximal
- SLCO4A1: ENCODE-distal
- SNAP29: ENCODE-proximal
- SOAT2: ENCODE-distal
- SP140: ENCODE-distal
- SP3: ENCODE-proximal
- SP5: ENCODE-distal
- SP9: ENCODE-proximal
- SPHK1: ENCODE-proximal
- SPIB: ENCODE-distal
- SPN: ENCODE-distal
- SPON2: ENCODE-distal
- SPOP: ENCODE-proximal
- SRCAP: ENCODE-distal
- SRRM1: ENCODE-distal
- SRSF1: CollecTRI, DoRothEA, ENCODE-proximal, HTRI, HTRIdb; PMID 12909625
- SRSF10 (serine and arginine rich splicing factor 10): ENCODE-proximal
- ST6GALNAC2: ENCODE-distal
- STARD9: ENCODE-proximal
- STAT5A: ENCODE-distal
- STAT5B: ENCODE-distal
- STK25: ENCODE-proximal
- STKLD1: ENCODE-proximal
- SULT1A1 (sulfotransferase family 1A member 1): ENCODE-distal
- SULT1A2: ENCODE-distal
- SULT1A3: ENCODE-distal
- SULT1A4: ENCODE-distal
- SULT2A1: ENCODE-distal
- SULT2B1 (sulfotransferase family 2B member 1): ENCODE-distal
- SYCE2: ENCODE-proximal
- SYT8: ENCODE-distal
- TANC2: ENCODE-distal
- TAOK2: ENCODE-proximal
- TASOR: ENCODE-proximal
- TASOR2: ENCODE-proximal
- TATDN2: ENCODE-proximal
- TBC1D15: ENCODE-proximal
- TBX21: ENCODE-distal
- TCF12: ENCODE-distal
- TDRD1: ENCODE-distal
- TESC: ENCODE-distal
- TEX15: ENCODE-distal
- TFAP2C: ENCODE-distal
- TFF1: CollecTRI, DoRothEA, ENCODE-distal, HTRI, HTRIdb; PMID 12909625
- TFPI: ENCODE-distal
- THAP5: ENCODE-proximal
- THAP7: ENCODE-proximal
- THBS2: ENCODE-distal
- THEM6: ENCODE-proximal
- THNSL1: ENCODE-proximal
- THSD4: ENCODE-distal
- TINAGL1: ENCODE-distal
- TINF2: ENCODE-proximal
- TKTL1 (transketolase like 1): ENCODE-distal
- TLCD3B: ENCODE-distal
- TLK1: ENCODE-distal
- TLR1: ENCODE-distal
- TLR10: ENCODE-distal
- TLR6 (toll like receptor 6): ENCODE-distal
- TLR7: ENCODE-distal
- TM4SF5: ENCODE-distal
- TM9SF1: ENCODE-proximal
- TMED1: ENCODE-proximal
- TMEM116: ENCODE-proximal
- TMEM185B: ENCODE-proximal
- TMEM268: ENCODE-proximal
- TNFRSF1B: ENCODE-proximal
- TNFRSF6B: ENCODE-distal
- TNFRSF8: ENCODE-proximal
- TNRC6B: ENCODE-distal
- TNS3: DoRothEA, ENCODE-distal, ReMap
- TOMM5: ENCODE-proximal
- TONSL: ENCODE-proximal
- TPM3: ENCODE-proximal
- TRAF3 (TNF receptor associated factor 3): ENCODE-distal
- TRAF4: ENCODE-proximal
- TRAPPC2L: ENCODE-distal
- TRIM33: ENCODE-proximal
- TRIM44: ENCODE-proximal
- TRIM50: ENCODE-distal
- TRIM59: ENCODE-proximal
- TRIM73: ENCODE-distal
- TRMT2A: ENCODE-proximal
- TSLIG1: ENCODE-proximal
- TTC33 (tetratricopeptide repeat domain 33): ENCODE-proximal
- TTC39B: ENCODE-distal
- TTC9C: ENCODE-proximal
- TTI1: ENCODE-proximal
- TUBA1A: ENCODE-distal
- TUBB1 (tubulin beta 1 class VI): ENCODE-distal
- TXLNA: ENCODE-proximal
- TXNDC5 (thioredoxin domain containing 5): ENCODE-distal
- TXNRD1 (thioredoxin reductase 1): ARACNe-GTEx, DoRothEA, ENCODE-distal, ReMap
- TXNRD2: ENCODE-distal
- UBAC1: DoRothEA, ENCODE-distal, ReMap
- UBE2D3: DoRothEA, ENCODE-proximal, ReMap
- UBE2D4: ENCODE-proximal
- UBE2Q1: ENCODE-proximal
- UBR4: ENCODE-distal
- UPK2: ENCODE-distal
- URGCP: ENCODE-proximal
- USP14: ENCODE-proximal
- USP20: ENCODE-distal
- USP37 (ubiquitin specific peptidase 37): ENCODE-proximal
- USP9X: ENCODE-distal
- UTP11: ENCODE-proximal
- VAT1L: ENCODE-distal
- VIM: ENCODE-distal
- VPS29: ENCODE-proximal
- VRK3: ENCODE-proximal
- WDR36: ARACNe-GTEx, CollecTRI, DoRothEA, ENCODE-proximal, HTRI, HTRIdb; PMID 12909625
- WSB2: ENCODE-distal
- XG (Xg glycoprotein (Xg blood group)): ENCODE-distal
- XK: ENCODE-proximal
- XKR9: ENCODE-proximal
- XRCC2: ENCODE-proximal
- YARS1: ENCODE-distal
- YDJC: ENCODE-proximal
- YPEL1: ENCODE-proximal
- ZCCHC7: ENCODE-distal, ENCODE-proximal
- ZCWPW1: ENCODE-proximal
- ZEB1: ENCODE-distal
- ZFR: ENCODE-proximal
- ZIM2: ENCODE-distal
- ZNF22: ENCODE-proximal
- ZNF22-AS1: ENCODE-proximal
- ZNF280D: ENCODE-proximal
- ZNF292: ENCODE-proximal
- ZNF43: CollecTRI, DoRothEA, HTRI, HTRIdb; PMID 12909625
- ZNF451: CollecTRI, DoRothEA, HOCOMOCO, HTRI, HTRIdb, JASPAR; PMID 12909625
- ZNF473: ENCODE-proximal
- ZNF628 (zinc finger protein 628): ENCODE-proximal
- ZNF644: ENCODE-proximal
- ZNF75A: ENCODE-proximal
- ZNF785: ENCODE-proximal
- ZNF83: CollecTRI, DoRothEA, HTRI, HTRIdb; PMID 12909625
